# hsa-miR-3613-3p

Organism: Homo sapiens
Source: miRTarBase
Content: experimentally tested microRNA to target interactions; genes are those of the organism named

Repressed targets with strong evidence (4):
- ARGLU1 (arginine and glutamate rich 1): Luciferase reporter assay, Western blotting, qRT-PCR, Flow cytometry; PMID 33165823
- EZH2 (enhancer of zeste 2 polycomb repressive complex 2 subunit): Luciferase reporter assay, Western blotting, Immunohistochemistry (IHC), Immunofluorescence, qRT-PCR; PMID 33330073
- MAP3K2 (mitogen-activated protein kinase kinase kinase 2): Luciferase reporter assay, qRT-PCR, Western blotting (site GGACAGGATGCCATGGTAGGTGTGGGAAG); PMID 34278472
- SMAD2 (SMAD family member 2): PAR-CLIP, HITS-CLIP, luciferasereporterassay, westernblotting, qrt-pcr; PMID 33330073

Weak evidence from HITS-CLIP, PMID 19536157 (34):
- ADAMTS17 (ADAM metallopeptidase with thrombospondin type 1 motif 17)
- AP5M1 (adaptor related protein complex 5 subunit mu 1)
- AVL9 (AVL9 cell migration associated)
- BKGD (beta-keto-L-gulonate decarboxylase)
- BUB3 (BUB3 mitotic checkpoint protein)
- CENPH (centromere protein H)
- FBXO31 (F-box protein 31)
- HRH4 (histamine receptor H4)
- JAG1 (jagged canonical Notch ligand 1)
- KCNK5 (potassium two pore domain channel subfamily K member 5)
- KCNMB3 (potassium calcium-activated channel subfamily M regulatory beta subunit 3)
- LAMTOR1 (late endosomal/lysosomal adaptor, MAPK and MTOR activator 1)
- MAT1A (methionine adenosyltransferase 1A)
- MPRIP (myosin phosphatase Rho interacting protein)
- MYOCD (myocardin)
- OLR1 (oxidized low density lipoprotein receptor 1)
- PDP2 (pyruvate dehydrogenase phosphatase catalytic subunit 2)
- PHF7 (PHD finger protein 7)
- PPIP5K2 (diphosphoinositol pentakisphosphate kinase 2)
- RHOA (ras homolog family member A)
- RPF2 (ribosome production factor 2 homolog)
- SKA1 (spindle and kinetochore associated complex subunit 1)
- SPATS2 (spermatogenesis associated serine rich 2)
- SPIDR (scaffold protein involved in DNA repair)
- SYDE2 (synapse defective Rho GTPase homolog 2)
- TENT4B (terminal nucleotidyltransferase 4B)
- TMED10 (transmembrane p24 trafficking protein 10)
- TRIM66 (tripartite motif containing 66)
- USF3 (upstream transcription factor family member 3)
- VGLL4 (vestigial like family member 4)
- WIPF2 (WAS/WASL interacting protein family member 2)
- ZBTB39 (zinc finger and BTB domain containing 39)
- ZNF394 (zinc finger protein 394)
- ZNF549 (zinc finger protein 549)

Weak evidence from HITS-CLIP, PMID 21572407 (4):
- CERCAM (cerebral endothelial cell adhesion molecule)
- SLC39A9 (solute carrier family 39 member 9)
- TARDBP (TAR DNA binding protein)
- TBX20 (T-box transcription factor 20)

Weak evidence from HITS-CLIP, PMID 23313552 (43):
USP6NL, TNFRSF13C, DNA2, FBXO25, SOS1, LSG1, LRTOMT, ZNF581, C5AR2, SGSM2, IFIT3, ERGIC1, APOC3, RPL10A, HASPIN, PHAX, TVP23C, RIMOC1, TMEM127, COX18, GLP2R, CLPB, CDC73, DCAF16, PTCD2,
LYZ, MXRA7, MCM10, PLA2G2C, CLN8, NT5DC3, FNBP1, RNF207, ORC1, NXN, ADIPOR2, ZNF574, IFNLR1, FAM234B, SAMD15, RNF38, HHIP, MCTS1

Weak evidence from HITS-CLIP, PMID 23706177 (1):
CPM

Weak evidence from HITS-CLIP, PMID 23824327 (144):
- ITGB8 (integrin subunit beta 8)
- MIDEAS (mitotic deacetylase associated SANT domain protein)
- FDX1 (ferredoxin 1)
- SMS (spermine synthase)
- BRD4 (bromodomain containing 4)
- DLG4 (discs large MAGUK scaffold protein 4)
- RAD51L3-RFFL (RAD51L3-RFFL readthrough)
- ASAP2 (ArfGAP with SH3 domain, ankyrin repeat and PH domain 2)
- SGO2 (shugoshin 2)
- CWF19L1 (CWF19 like cell cycle control factor 1)
- EDEM1 (ER degradation enhancing alpha-mannosidase like protein 1)
- SRFBP1 (serum response factor binding protein 1)
- TMEM44 (transmembrane protein 44)
- DEFB105B (defensin beta 105B)
- ANAPC16 (anaphase promoting complex subunit 16)
- STRIP2 (striatin interacting protein 2)
- FREM2 (FRAS1 related extracellular matrix 2)
- NGDN (neuroguidin)
- MACC1 (MET transcriptional regulator MACC1)
- TRA2B (transformer 2 beta homolog)
- VCF1 (VCP nuclear cofactor family member 1)
- ZNF562 (zinc finger protein 562)
- CDCA2 (cell division cycle associated 2)
- PIK3C2B (phosphatidylinositol-4-phosphate 3-kinase catalytic subunit type 2 beta)
- IGSF11 (immunoglobulin superfamily member 11)
- PNO1 (partner of NOB1 homolog)
- CD59 (CD59 molecule (CD59 blood group))
- MBOAT2 (membrane bound glycerophospholipid O-acyltransferase 2)
- NRIP2 (nuclear receptor interacting protein 2)
- VPS37A (VPS37A subunit of ESCRT-I)
- FKBP9 (FKBP prolyl isomerase 9)
- PSPC1 (paraspeckle component 1)
- PAQR7 (progestin and adipoQ receptor family member 7)
- FOXK2 (forkhead box K2)
- KCNB1 (potassium voltage-gated channel subfamily B member 1)
- TMEM220 (transmembrane protein 220)
- CDK9 (cyclin dependent kinase 9)
- MTX3 (metaxin 3)
- CD300LD-AS1 (CD300LD antisense RNA 1)
- PARD6B (par-6 family cell polarity regulator beta)
- ANTXR2 (ANTXR cell adhesion molecule 2)
- RPP40 (ribonuclease P/MRP subunit p40)
- GDPD1 (glycerophosphodiester phosphodiesterase domain containing 1)
- LPCAT3 (lysophosphatidylcholine acyltransferase 3)
- GINS2 (GINS complex subunit 2)
- ATF7IP2 (activating transcription factor 7 interacting protein 2)
- EIF4G3 (eukaryotic translation initiation factor 4 gamma 3)
- HCFC2 (host cell factor C2)
- ZNF568 (zinc finger protein 568)
- APLF (aprataxin and PNKP like factor)
- SHMT1 (serine hydroxymethyltransferase 1)
- PGM2 (phosphoglucomutase 2)
- KLHDC8A (kelch domain containing 8A)
- TM4SF20 (transmembrane 4 L six family member 20)
- TP73 (tumor protein p73)
- BSDC1 (BSD domain containing 1)
- CNOT6L (CCR4-NOT transcription complex subunit 6 like)
- POLR2D (RNA polymerase II subunit D)
- SLC35H1 (solute carrier family 35 member H1)
- KCNN3 (potassium calcium-activated channel subfamily N member 3)
- TLN1 (talin 1)
- ACER2 (alkaline ceramidase 2)
- SEH1L (SEH1 like nucleoporin)
- RABGEF1 (RAB guanine nucleotide exchange factor 1)
- TNPO1 (transportin 1)
- ENAH (ENAH actin regulator)
- PSMD11 (proteasome 26S subunit, non-ATPase 11)
- ZNF619 (zinc finger protein 619)
- FBN2 (fibrillin 2)
- DEFB105A (defensin beta 105A)
- RASSF2 (Ras association domain family member 2)
- EIF2S3 (eukaryotic translation initiation factor 2 subunit gamma)
- ATP5F1A (ATP synthase F1 subunit alpha)
- AGPS (alkylglycerone phosphate synthase)
- FGF12 (fibroblast growth factor 12)
- HINT1 (histidine triad nucleotide binding protein 1)
- RNF2 (ring finger protein 2)
- DHODH (dihydroorotate dehydrogenase (quinone))
- RPL3L (ribosomal protein L3 like)
- B3GNT7 (UDP-GlcNAc:betaGal beta-1,3-N-acetylglucosaminyltransferase 7)
- IGSF9B (immunoglobulin superfamily member 9B)
- RFFL (ring finger and FYVE like domain containing E3 ubiquitin protein ligase)
- OGFOD1 (2-oxoglutarate and iron dependent oxygenase domain containing 1)
- DNTTIP2 (deoxynucleotidyltransferase terminal interacting protein 2)
- FGF5 (fibroblast growth factor 5)
- ZNF514 (zinc finger protein 514)
- PRRG3 (proline rich and Gla domain 3)
- HYCC2 (hyccin PI4KA lipid kinase complex subunit 2)
- HINFP (histone H4 transcription factor)
- S1PR3 (sphingosine-1-phosphate receptor 3)
- GNAQ (G protein subunit alpha q)
- TM4SF5 (transmembrane 4 L six family member 5)
- DRC2 (dynein regulatory complex subunit 2)
- FAM117B (family with sequence similarity 117 member B)
- STMP1 (short transmembrane mitochondrial protein 1)
- CLSPN (claspin)
- ACTR10 (actin related protein 10)
- PCNX2 (pecanex 2)
- GGCX (gamma-glutamyl carboxylase)
- EXOC5 (exocyst complex component 5)
- QNG1 (Q-nucleotide N-glycosylase 1)
- PLEKHA3 (pleckstrin homology domain containing A3)
- TMTC1 (transmembrane O-mannosyltransferase targeting cadherins 1)
- PAK3 (p21 (RAC1) activated kinase 3)
- HSPA4 (heat shock protein family A (Hsp70) member 4)
- HECTD1 (HECT domain E3 ubiquitin protein ligase 1)
- RAPH1 (Ras association (RalGDS/AF-6) and pleckstrin homology domains 1)
- CASTOR2 (cytosolic arginine sensor for mTORC1 subunit 2)
- SV2C (synaptic vesicle glycoprotein 2C)
- PAK4 (p21 (RAC1) activated kinase 4)
- UTP20 (UTP20 small subunit processome component)
- SH3BP2 (SH3 domain binding protein 2)
- MICA (MHC class I polypeptide-related sequence A)
- CFAP418 (cilia and flagella associated protein 418)
- SCN1A (sodium voltage-gated channel alpha subunit 1)
- CRISPLD2 (cysteine rich secretory protein LCCL domain containing 2)
- TBPL1 (TATA-box binding protein like 1)
- CCNF (cyclin F)
- LMBR1 (limb development membrane protein 1)
- SPECC1 (sperm antigen with calponin homology and coiled-coil domains 1)
- STEAP4 (STEAP4 metalloreductase)
- CCS (copper chaperone for superoxide dismutase)
- GJD3 (gap junction protein delta 3)
- PALM2AKAP2 (PALM2 and AKAP2 fusion)
- SRSF2 (serine and arginine rich splicing factor 2)
- SNIP1 (Smad nuclear interacting protein 1)
- ZBTB3 (zinc finger and BTB domain containing 3)
- INTS7 (integrator complex subunit 7)
- SLC19A1 (solute carrier family 19 member 1)
- DPF3 (double PHD fingers 3)
- NUDT21 (nudix hydrolase 21)
- NUDCD3 (NudC domain containing 3)
- NOP53 (NOP53 ribosome biogenesis factor)
- RRAGC (Ras related GTP binding C)
- SPIC (Spi-C transcription factor)
- FRMD3 (FERM domain containing 3)
- SNAP29 (synaptosome associated protein 29)
- ZNF99 (zinc finger protein 99)
- ZBTB33 (zinc finger and BTB domain containing 33)
- DFFA (DNA fragmentation factor subunit alpha)
- STK17B (serine/threonine kinase 17b)
- FUNDC2 (FUN14 domain containing 2)
- ZNF518B (zinc finger protein 518B)
- GATD3 (glutamine amidotransferase class 1 domain containing 3)

Weak evidence from HITS-CLIP, PMID 24906430 (2):
- PARP15 (poly(ADP-ribose) polymerase family member 15)
- TANGO2 (transport and golgi organization 2 homolog)

Weak evidence from HITS-CLIP, PMID 27418678 (5):
NDRG4, GNPTAB, ZNF284, POFUT4, KLHL11

Weak evidence from PAR-CLIP, HITS-CLIP, PMID 21572407 (3):
ASB11, PLCXD1, WNK3

Weak evidence from PAR-CLIP, PMID 20371350 (43):
HIPK3, TMC5, MYBL1, CEBPB, OTUD1, PDE3A, CCNY, PLAGL2, AKIRIN1, RNF103-CHMP3, LMNB1, NFYA, TRMT112, ZNF28, ZWINT, RPS16, YY1, TBL1XR1, WEE1, ZFC3H1, VIM, IGFBP5, HMGB2, DYNLL2, SINHCAF,
STAT2, VPS50, TTPAL, FCHSD2, LSM11, CBX3, SLC24A4, GPBP1L1, PFDN2, OR9Q1, GPATCH8, BTF3L4, CHMP3, CDV3, HUWE1, SLC25A12, RPS28, CELF1

Weak evidence from PAR-CLIP, PMID 21572407 (46):
- ADAMTS9 (ADAM metallopeptidase with thrombospondin type 1 motif 9)
- ARHGAP12 (Rho GTPase activating protein 12)
- ARK2N (arkadia (RNF111) N-terminal like PKA signaling regulator 2N)
- BMP3 (bone morphogenetic protein 3)
- C18orf32 (chromosome 18 open reading frame 32)
- CANX (calnexin)
- CDC5L (cell division cycle 5 like)
- CFL2 (cofilin 2)
- CHD1 (chromodomain helicase DNA binding protein 1)
- DYNC1LI2 (dynein cytoplasmic 1 light intermediate chain 2)
- DYRK2 (dual specificity tyrosine phosphorylation regulated kinase 2)
- ESCO2 (establishment of sister chromatid cohesion N-acetyltransferase 2)
- FCF1 (FCF1 rRNA-processing protein)
- GIGYF1 (GRB10 interacting GYF protein 1)
- HNRNPU (heterogeneous nuclear ribonucleoprotein U)
- HSPA1B (heat shock protein family A (Hsp70) member 1B)
- IGF1R (insulin like growth factor 1 receptor)
- INTU (inturned planar cell polarity protein)
- ITM2A (integral membrane protein 2A)
- LMNB2 (lamin B2)
- LRIF1 (ligand dependent nuclear receptor interacting factor 1)
- MAFK (MAF bZIP transcription factor K)
- MAP3K3 (mitogen-activated protein kinase kinase kinase 3)
- MAVS (mitochondrial antiviral signaling protein)
- MBNL3 (muscleblind like splicing regulator 3)
- NKAPD1 (NKAP domain containing 1)
- PAFAH1B2 (platelet activating factor acetylhydrolase 1b catalytic subunit 2)
- PDZRN4 (PDZ domain containing ring finger 4)
- POGZ (pogo transposable element derived with ZNF domain)
- POPDC1 (popeye domain cAMP effector 1)
- PTMA (prothymosin alpha)
- QTRT2 (queuine tRNA-ribosyltransferase accessory subunit 2)
- RAP1B (RAP1B, member of RAS oncogene family)
- RNF115 (ring finger protein 115)
- RPL32 (ribosomal protein L32)
- SESN3 (sestrin 3)
- SIKE1 (suppressor of IKBKE 1)
- STXBP2 (syntaxin binding protein 2)
- SYNM (synemin)
- TCF7L2 (transcription factor 7 like 2)
- TUBB2A (tubulin beta 2A class IIa)
- UBE2Z (ubiquitin conjugating enzyme E2 Z)
- UBE3A (ubiquitin protein ligase E3A)
- ZNF136 (zinc finger protein 136)
- ZNF678 (zinc finger protein 678)
- ZNF860 (zinc finger protein 860)

Weak evidence from PAR-CLIP, PMID 22012620 (44):
- HAUS3 (HAUS augmin like complex subunit 3)
- HEPH (hephaestin)
- MALT1 (MALT1 paracaspase)
- HIVEP1 (HIVEP zinc finger 1)
- GOLGA3 (golgin A3)
- LSM8 (LSM8 homolog, U6 small nuclear RNA associated)
- ZNF582 (zinc finger protein 582)
- DPP8 (dipeptidyl peptidase 8)
- LDLR (low density lipoprotein receptor)
- HNRNPD (heterogeneous nuclear ribonucleoprotein D)
- TMSB4X (thymosin beta 4 X-linked)
- HOOK3 (hook microtubule tethering protein 3)
- MAPK8 (mitogen-activated protein kinase 8)
- FANCC (FA complementation group C)
- WASF3 (WASP family member 3)
- PSMG1 (proteasome assembly chaperone 1)
- PLXDC1 (plexin domain containing 1)
- GDE1 (glycerophosphodiester phosphodiesterase 1)
- ATRNL1 (attractin like 1)
- FOXP2 (forkhead box P2)
- WDR13 (WD repeat domain 13)
- PSMB2 (proteasome 20S subunit beta 2)
- LIMA1 (LIM domain and actin binding 1)
- DCDC2 (doublecortin domain containing 2)
- MAP7 (microtubule associated protein 7)
- PTBP3 (polypyrimidine tract binding protein 3)
- CTC1 (CST telomere replication complex component 1)
- ERGIC2 (ERGIC and golgi 2)
- HCCS (holocytochrome c synthase)
- RNF20 (ring finger protein 20)
- SPPL3 (signal peptide peptidase like 3)
- TMEM196 (transmembrane protein 196)
- IFT54 (intraflagellar transport 54)
- ISLR2 (immunoglobulin superfamily containing leucine rich repeat 2)
- MCM4 (minichromosome maintenance complex component 4)
- ORC4 (origin recognition complex subunit 4)
- CLASP1 (cytoplasmic linker associated protein 1)
- PLK2 (polo like kinase 2)
- C4orf17 (chromosome 4 open reading frame 17)
- LINC00598 (long independently transcribed non-coding RNA 598)
- GPR85 (G protein-coupled receptor 85)
- ZNF552 (zinc finger protein 552)
- RAB18 (RAB18, member RAS oncogene family)
- PLA2G4D (phospholipase A2 group IVD)

Weak evidence from PAR-CLIP, PMID 22100165 (34):
- CRNKL1 (crooked neck pre-mRNA splicing factor 1)
- MCM9 (minichromosome maintenance 9 homologous recombination repair factor)
- PHKG2 (phosphorylase kinase catalytic subunit gamma 2)
- SLFN5 (schlafen family member 5)
- SIX1 (SIX homeobox 1)
- PTCHD1 (patched domain containing 1)
- ADH5 (alcohol dehydrogenase 5 (class III), chi polypeptide)
- CDR2L (cerebellar degeneration related protein 2 like)
- TMEM158 (transmembrane protein 158)
- S1PR2 (sphingosine-1-phosphate receptor 2)
- HAT1 (histone acetyltransferase 1)
- KCNAB1 (potassium voltage-gated channel subfamily A regulatory beta subunit 1)
- SLC14A1 (solute carrier family 14 member 1 (Kidd blood group))
- FBXO48 (F-box protein 48)
- FOXN2 (forkhead box N2)
- ADM (adrenomedullin)
- CCBE1 (collagen and calcium binding EGF domains 1)
- CTNNA3 (catenin alpha 3)
- ZNF654 (zinc finger protein 654)
- GSTCD (glutathione S-transferase C-terminal domain containing)
- CLCN6 (Cl-/H+ antiporter 6)
- SHOX2 (SHOX homeobox 2)
- AK4 (adenylate kinase 4)
- TENT5D (terminal nucleotidyltransferase 5D)
- SLC36A4 (solute carrier family 36 member 4)
- TRAPPC6B (trafficking protein particle complex subunit 6B)
- NINJ1 (ninjurin 1)
- SOWAHB (sosondowah ankyrin repeat domain family member B)
- PHF14 (PHD finger protein 14)
- POFUT3 (protein O-fucosyltransferase 3)
- NCOA4 (nuclear receptor coactivator 4)
- CCNB1IP1 (cyclin B1 interacting protein 1)
- BLTP3B (bridge-like lipid transfer protein family member 3B)
- ZNF257 (zinc finger protein 257)

Weak evidence from PAR-CLIP, PMID 22291592 (7):
EIF3H, PARVB, PRXL2C, WNT2B, DAZAP1, NPM3, ZNF641

Weak evidence from PAR-CLIP, PMID 23446348 (18):
BIRC5 CD38 GABARAPL1 GALK2 GRB10 GUCD1 HNRNPDL INPP4A NIPAL1 PLEKHG3 PRKCI RAN SGMS2 SRPX2 TMF1 ZER1 ZNF226 ZNFX1

Weak evidence from PAR-CLIP, PMID 23592263 (17):
ACTB, BTBD3, CALM2, CCND2, CNOT4, COIL, DDX6, DICER1, DLG5, GADD45A, KIF13A, NRAS, TET3, TGIF1, TMEM170A, TSC22D3, ZFYVE26

Weak evidence from PAR-CLIP, PMID 24398324 (10):
KCTD2 CCNL1 DCP2 SKIL ZMAT3 ZNF664 SOX4 SPTSSA AGO2 PPP4R3A

Weak evidence from PAR-CLIP, PMID 26701625 (5):
- UBE2D3 (ubiquitin conjugating enzyme E2 D3)
- SECISBP2L (SECIS binding protein 2 like)
- GRK2 (G protein-coupled receptor kinase 2)
- AGTRAP (angiotensin II receptor associated protein)
- LRRC58 (leucine rich repeat containing 58)

Weak evidence from PAR-CLIP, PMID 27292025 (46):
ZNF317, TNFRSF9, WDFY1, WDR76, OCIAD2, NCBP3, ZNF124, LRPAP1, SKP2, CAMLG, CD47, TAF13, SPC24, DPPA4, GPR37L1, CD9, DSC3, CAMK2N1, CGNL1, FEM1A, SFXN1, FBXO47, ZNF487, PROSER3, ZNF157,
PPFIBP1, ZNF451, CARD8, CDK12, CAPZA1, FAT3, PDF, PDK3, ATP6V0A2, ATP6V0E1, WDR12, WT1, TMEM65, POLM, APOL6, SCYL3, GEMIN6, FKBP5, TSPEAR-AS2, DBNL, CNNM3
